MNXR114730: reaction in the MetaNetX namespace

Reaction: NDP-2-amino-2,6-dideoxy-D-galactose (MNXM165006) = NDP-2-amino-4-oxo-2,6-dideoxy-D-galactose (MNXM165007)
Not balanced or not checked.
Compounds:
- NDP-2-amino-2,6-dideoxy-D-galactose (MNXM165006; keggC:C21318), C11H22NO13P2*, charge 0, SMILES [*][C@@H]1O[C@H](COP(=O)(O)OP(=O)(O)O[C@H]2O[C@H](C)[C@H](O)[C@H](O)[C@H]2N)[C@@H](O)[C@H]1O
- NDP-2-amino-4-oxo-2,6-dideoxy-D-galactose (MNXM165007; keggC:C21317), C11H20NO13P2*, charge 0, SMILES [*][C@@H]1O[C@H](COP(=O)(O)OP(=O)(O)O[C@H]2O[C@H](C)C(=O)[C@H](O)[C@H]2N)[C@@H](O)[C@H]1O

The same reaction in each source database:
- KEGG R11433: NDP-2-amino-4-oxo-2,6-dideoxy-D-galactose <=> NDP-2-amino-2,6-dideoxy-D-galactose
